Organism: Mus musculus
Source: miRTarBase
Content: experimentally tested microRNA to target interactions; genes are those of the organism named

Weak evidence from HITS-CLIP聽, PMID 24038734 (7):
- Rnf152 (ring finger protein 152)
- Asah2 (N-acylsphingosine amidohydrolase 2)
- Baz2a (bromodomain adjacent to zinc finger domain, 2A)
- Zdhhc22 (zinc finger, DHHC-type containing 22)
- Myo1f (myosin IF)
- Mta3 (metastasis associated 3)
- Mc2r (melanocortin 2 receptor)

microRNA: hsa-miR-6817-3p
